# OR2F1
Organism: Homo sapiens
Identifier: Q13607
Protein name: Olfactory receptor 2F1

Regulation collected from pathway and interaction resources:
E2F4 (Transcription factor E2F4) regulates transcription of OR2F1 [HTRIdb; PMID 17531812]

Intercellular roles and location: cell surface, extracellular, plasma membrane, plasma membrane transmembrane, receptor, transmembrane